Organism: Homo sapiens

Regulation collected from pathway and interaction resources:
1. NR1I2 (Nuclear receptor subfamily 1 group I member 2) induces transcription of [this gene product] [HTRI, HTRIdb, DoRothEA confidence D; PMID 19129222]

Intercellular roles and location: ecm, ecm regulator, extracellular, secreted

Target: A2ML1
Identifier: A8K2U0
Protein name: Alpha-2-macroglobulin-like protein 1